Organism: Escherichia coli
Category: Metabolite Pathway / Metabolic

Description
The biosynthesis of threonine starts with oxalacetic acid interacting with an L-glutamic acid through an aspartate aminotransferase resulting in a oxoglutaric acid and an L-aspartic acid. The latter compound is then phosphorylated by an ATP driven Aspartate kinase resulting in an a release of an ADP and an L-aspartyl-4-phosphate. L-aspartyl-4-phosphate then interacts with a hydrogen ion through an NADPH driven aspartate semialdehyde dehydrogenase resulting in the release of a phosphate, an NADP and a L-aspartate-semialdehyde. The latter compound interacts with a hydrogen ion through a NADPH driven aspartate kinase / homoserine dehydrogenase resulting in the release of an NADP and a L-homoserine. L-homoserine is phosphorylated through an ATP driven homoserine kinase resulting in the release of an ADP, a hydrogen ion and a O-phosphohomoserine. O-phosphohomoserine then interacts with a water molecule and threonine synthase resulting in the release of a phosphate and an L-threonine.

Reactions and transport
1. a [protein]-(L-serine/L-threonine) + Adenosine triphosphate => Adenosine diphosphate + Hydrogen Ion + a [protein]-(L-serine/L-threonine) phosphate; enzyme: serine/threonine protein kinase (srkA); EC 2.7.11.1; in Cytosol
2. L-Glutamic acid + Oxalacetic acid => L-Aspartic acid + Oxoglutaric acid; enzyme: aspartate transaminase (aspC)
3. L-Aspartic acid + Adenosine triphosphate => Adenosine diphosphate + L-Aspartyl-4-phosphate; enzyme: Aspartate kinase (lysC); EC 2.7.2.4
4. Hydrogen Ion + L-Aspartyl-4-phosphate + NADPH => NADP + L-Aspartate-semialdehyde + Phosphate; enzyme: aspartate semialdehyde dehydrogenase (asd)
5. L-Aspartate-semialdehyde + Hydrogen Ion + NADPH => L-Homoserine + NADP; enzyme: aspartate kinase / homoserine dehydrogenase (thrA, metL); EC 2.7.2.4
6. L-Homoserine + Adenosine triphosphate => Adenosine diphosphate + Hydrogen Ion + O-Phosphohomoserine; enzyme: homoserine kinase (thrB); EC 2.7.1.39
7. O-Phosphohomoserine + Water => Phosphate + L-Threonine; enzyme: Threonine synthase (thrC); EC 4.2.3.1; in Cytosol
8. Transport: Hydrogen Ion [Periplasmic Space] + L-Threonine [Periplasmic Space] => L-Threonine [Cytosol] + Hydrogen Ion [Cytosol]; transporter: Threonine/serine transporter tdcC (tdcC)
9. NAD + L-Threonine => NADH + Hydrogen Ion + L-2-Amino-3-oxobutanoic acid; enzyme: threonine dehydrogenase (tdh); EC 1.1.1.103
10. Coenzyme A + L-2-Amino-3-oxobutanoic acid => Glycine + Acetyl-CoA; enzyme: 2-amino-3-ketobutyrate CoA ligase (kbl); EC 2.3.1.29

Regulation
Aminomalonic acid inhibits (-) 2-amino-3-ketobutyrate CoA ligase (kbl)

Linked pathways
TCA Cycle (SMP0000802) via Oxalacetic acid; Protein Biosynthesis via a [protein]-(L-serine/L-threonine), L-Threonine

Proteins
L-threonine 3-dehydrogenase (tdh, P07913); serine/threonine protein kinase (srkA, P0C0K3); Bifunctional aspartokinase/homoserine dehydrogenase 2 (metL, P00562); Bifunctional aspartokinase/homoserine dehydrogenase 1 (thrA, P00561); Aspartate aminotransferase (aspC, P00509); Homoserine kinase (thrB, P00547); Lysine-sensitive aspartokinase 3 (lysC, P08660); Threonine synthase (thrC, P00934); Aspartate-semialdehyde dehydrogenase (asd, P0A9Q9); 2-amino-3-ketobutyrate coenzyme A ligase (kbl, P0AB77); Threonine/serine transporter tdcC (tdcC, B1XGT1); a [protein]-(L-serine/L-threonine)

Metabolites
Acetyl-CoA; Adenosine diphosphate; Adenosine triphosphate; Aminomalonic acid; Coenzyme A; Glycine; Hydrogen Ion; L-2-Amino-3-oxobutanoic acid; L-Aspartate-semialdehyde; L-Aspartic acid; L-Aspartyl-4-phosphate; L-Glutamic acid; L-Homoserine; L-Threonine; NAD; NADH; NADP; NADPH; O-Phosphohomoserine; Oxalacetic acid; Oxoglutaric acid; Phosphate; Water; a [protein]-(L-serine/L-threonine) phosphate

References
PMID 13129211, PMID 11368768, PMID 6150934, PMID 3897210, PMID 3521591, PMID 6378205, PMID 3003049, PMID 6312411, PMID 8265357, PMID 6143662, PMID 9278503, PMID 16738553, PMID 6298218, PMID 8346018, PMID 7003595, PMID 390305, PMID 6259626, PMID 1630901, PMID 7610040, PMID 6316258, PMID 18245285, PMID 7881552

Pathway: Threonine Biosynthesis (SMP0000837, PW000817)